Organism: Homo sapiens

Complexes listed under this subunit:
- [this subunit] x2 [PDB; PDB:6b0p, PDB:6b0o, PDB:6b0q, PDB:5kl4, PDB:6b0r]

Subunit: WT1